Hbb-b2: innate immunity interactions
Curated in InnateDB. Organism: Mus musculus.

- Bach1 interacts with Hbb-b2 (physical association; Hbb-b2 dna). chromatin immunoprecipitation assays, erythroid progenitor cell, erythroleukemia cell line, PMID 19966288
- Nfe2 interacts with Hbb-b2 (physical association; Hbb-b2 dna). chromatin immunoprecipitation assays, erythroid progenitor cell, erythroleukemia cell line, PMID 19966288